Organism: Homo sapiens

Subunits
Hepatocyte growth factor-regulated tyrosine kinase substrate (HGS, UniProt O14964). Involved in intracellular signal transduction mediated by cytokines and growth factors. When associated with STAM, it suppresses DNA signaling upon stimulation by IL-2 and GM-CSF. Could be a direct effector of PI3-kinase in vesicular pathway via early endosomes and may regulate trafficking to early and late endosomes by recruiting clathrin. May concentrate ubiquitinated receptors within clathrin-coated regions. Involved in down-regulation of receptor tyrosine kinase via multivesicular body (MVBs) when complexed with STAM (ESCRT-0 complex). The ESCRT-0 complex binds ubiquitin and acts as sorting machinery that recognizes ubiquitinated receptors and transfers them to further sequential lysosomal sorting/trafficking processes. May contribute to the efficient recruitment of SMADs to the activin receptor complex. Involved in receptor recycling via its association with the CART complex, a multiprotein complex required for efficient transferrin receptor recycling but not for EGFR degradation.
Ras and Rab interactor 1 (RIN1, UniProt Q13671). Ras effector protein, which may serve as an inhibitory modulator of neuronal plasticity in aversive memory formation. Can affect Ras signaling at different levels. First, by competing with RAF1 protein for binding to activated Ras. Second, by enhancing signaling from ABL1 and ABL2, which regulate cytoskeletal remodeling. Third, by activating RAB5A, possibly by functioning as a guanine nucleotide exchange factor (GEF) for RAB5A, by exchanging bound GDP for free GTP, and facilitating Ras-activated receptor endocytosis
Signal transducing adapter molecule 2 (STAM2, UniProt O75886). Involved in intracellular signal transduction mediated by cytokines and growth factors. Upon IL-2 and GM-CSL stimulation, it plays a role in signaling leading to DNA synthesis and MYC induction. May also play a role in T-cell development. Involved in down-regulation of receptor tyrosine kinase via multivesicular body (MVBs) when complexed with HGS (ESCRT-0 complex). The ESCRT-0 complex binds ubiquitin and acts as sorting machinery that recognizes ubiquitinated receptors and transfers them to further sequential lysosomal sorting/trafficking processes (By similarity).

Enzyme or complex: RIN1-STAM2-HRS complex